Left side:
- furfural: CHEBI:34768; formula C5H4O2, charge 0; SMILES O=Cc1ccco1
- NADP(+) [NADP(3−)]: CHEBI:58349; formula C21H25N7O17P3, charge -3; SMILES NC(=O)c1ccc[n+]([C@@H]2O[C@H](COP(=O)([O-])OP(=O)([O-])OC[C@H]3O[C@@H](n4cnc5c(N)ncnc54)[C@H](OP(=O)([O-])[O-])[C@@H]3O)[C@@H](O)[C@H]2O)c1
- H2O [water]: CHEBI:15377; formula H2O, charge 0; SMILES O
Right side:
- 2-furoate: CHEBI:16739; formula C5H3O3, charge -1; SMILES O=C([O-])c1ccco1
- NADPH [NADPH(4−)]: CHEBI:57783; formula C21H26N7O17P3, charge -4; SMILES NC(=O)C1=CN([C@@H]2O[C@H](COP(=O)([O-])OP(=O)([O-])OC[C@H]3O[C@@H](n4cnc5c(N)ncnc54)[C@H](OP(=O)([O-])[O-])[C@@H]3O)[C@@H](O)[C@H]2O)C=CC1
- 2 x H(+) [hydron]: CHEBI:15378; formula H, charge 1; SMILES [H+]
Reaction SMILES (left to right): [H]C(=O)C1=CC=CO1.NC(=O)C1=CC=C[N+]([C@@H]2O[C@H](COP(=O)([O-])OP(=O)([O-])OC[C@H]3O[C@@H](N4C=NC5=C4N=CN=C5N)[C@H](OP(=O)([O-])[O-])[C@@H]3O)[C@@H](O)[C@H]2O)=C1.[H]O[H]>>O=C([O-])C1=CC=CO1.NC(=O)C1=CN([C@@H]2O[C@H](COP(=O)([O-])OP(=O)([O-])OC[C@H]3O[C@@H](N4C=NC5=C4N=CN=C5N)[C@H](OP(=O)([O-])[O-])[C@@H]3O)[C@@H](O)[C@H]2O)C=CC1.[H+].[H+]
Status: approved, chemically balanced.

Enzymes curated in Swiss-Prot (1 proteins, 1 organisms):
- Escherichia coli (strain K12): puuC, Gamma-glutamyl-gamma-aminobutyraldehyde dehydrogenase (P23883; experimental; PMID:18668238)

Literature: PMID:18668238

These participants make up RHEA:76671: furfural + NADP(+) + H2O = 2-furoate + NADPH + 2 H(+)
Gene Ontology function: GO:0033721 aldehyde dehydrogenase (NADP+) activity
Specific form of: an aldehyde + NADP(+) + H2O = a carboxylate + NADPH + 2 H(+) (RHEA:11888)
